Paraoxon
Aedes aegypti, Comparative Toxicogenomics Database, MeSH D010261

Interactions in context:
- ACHE protein mutant form results in decreased susceptibility to Paraoxon (PMID 9371089)
